# NMT1, glycylpeptide N-tetradecanoyltransferase NMT1 (Saccharomyces cerevisiae S288c)

Lipid-related gene in the LIPID MAPS Proteome Database (LMP007135). Gene ID 850892. UniProt P14743.

Synonyms: CDC72
EC Number: 2.3.1.97
Biophysicochemical Properties: Kinetic parameters: KM=1.4 uM for myristoyl-CoA {ECO:0000269 PubMed:11478885, ECO:0000269 PubMed:3106975}; pH dependence: Optimum pH is 7.5-8.0. {ECO:0000269 PubMed:11478885, ECO:0000269 PubMed:3106975};
Biophysicochemical Properties: Kinetic parameters: KM=1.4 uM for myristoyl-CoA {ECO:0000269 PubMed:11478885, ECO:0000269 PubMed:3106975}; pH dependence: Optimum pH is 7.5-8.0. {ECO:0000269 PubMed:11478885, ECO:0000269 PubMed:3106975};
Catalytic Activity: Tetradecanoyl-CoA + glycylpeptide = CoA + N- tetradecanoylglycylpeptide.
Enzyme Regulation: Inhibited by diethylpyrocarbonate. Competitively inhibited by S-(2-oxo)pentadecyl-CoA, a non hydrolysable myristoyl-CoA analog, and by SC-58272, a peptidomimetic derived from the N-terminal sequence of a natural substrate.
Function: Adds a myristoyl group to the N-terminal glycine residue of certain cellular proteins. Substrate specificity requires an N- terminal glycine in the nascent polypeptide substrates. Uncharged amino acids are preferred at position 2 while neutral residues are favored at positions 3 and 4. Ser is present at position 5 in almost all known N-myristoyl proteins and Lys is commonly encountered at postion 6.
Ptm: The N-terminus is blocked.
Similarity: Belongs to the NMT family
Similarity: Belongs to the NMT family. {ECO:0000305}.
Subcellular Location: Cytoplasm .
Subcellular Location: Cytoplasm {ECO:0000269 PubMed:14562095}.
Subunit: Monomer. {ECO:0000269 PubMed:11371195, ECO:0000269 PubMed:9846880}.
Reactome pathways: Disease; Diseases associated with visual transduction; Inactivation, recovery and regulation of the phototransduction cascade; Signal Transduction; The phototransduction cascade; Visual phototransduction
GO function: glycylpeptide N-tetradecanoyltransferase activity (IMP)
GO process: N-terminal peptidyl-glycine N-myristoylation (TAS); replicative cell aging (IMP)
GO component: cytosol (IDA)
Domains: Acyl-CoA N-acyltransferase; Myristoyl-CoA:protein N-myristoyltransferase; Myristoyl-CoA:protein N-myristoyltransferase, C-terminal; Myristoyl-CoA:protein N-myristoyltransferase, N-terminal; Myristoyl-CoA:protein N-myristoyltransferase, conserved site